Organism: Homo sapiens

Complexes listed under this subunit:
- HT_SC_Cluster58: [this subunit], DPH3, DPH2, HGH1, DPH1, SERGEF [Compleat]

Subunit: EEF2